aniline
Homo sapiens, Comparative Toxicogenomics Database, MeSH C023650

Aniline analog results in increased expression of mRNA:
- ATF3, CXCL8 (PMID 27965148)

Aniline binds to protein:
- ALB (PMID 11697451)

Aniline analog results in decreased activity of protein:
- CYP19A1 (PMID 16480277)

Aniline analog results in decreased expression of mRNA:
- CYP19A1 (PMID 16480277)

Aniline results in decreased activity of protein:
- CYP2E1 (PMID 12814958)

Interactions in context:
- CYP1A1 protein affects the metabolism of [norharman co-treated with aniline] (PMID 15279827)
- CYP1A2 protein affects the metabolism of [norharman co-treated with aniline] (PMID 15279827)
- CYP1B1 protein affects the metabolism of [norharman co-treated with aniline] (PMID 15279827)
- CYP2B6 protein affects the metabolism of [norharman co-treated with aniline] (PMID 15279827)
- CYP2D6 protein affects the metabolism of [norharman co-treated with aniline] (PMID 15279827)
- CYP2E1 protein affects the metabolism of [norharman co-treated with aniline] (PMID 15279827)
- CYP2E1 protein results in increased hydroxylation of aniline (PMID 8858968, 9195021)
- CYP2E1 protein results in increased metabolism of aniline (PMID 12464242, 8819299)
- Ethanol promotes the reaction [CYP2E1 protein results in increased oxidation of aniline] (PMID 8074729)
- Proadifen inhibits the reaction [CYP2E1 protein results in increased metabolism of aniline] (PMID 8819299)
- CYP3A4 protein affects the metabolism of [norharman co-treated with aniline] (PMID 15279827)
- aniline binds to and results in decreased activity of KLK1 protein (PMID 11151026)
- [MPO protein co-treated with Hydrogen Peroxide co-treated with 5,5-dimethyl-1-pyrroline-1-oxide] results in increased metabolism of aniline (PMID 20199096)
- [[MPO protein co-treated with Hydrogen Peroxide co-treated with 5,5-dimethyl-1-pyrroline-1-oxide] results in increased metabolism of aniline] which results in increased expression of MPO protein modified form (PMID 20199096)
- NAT2 protein results in increased acetylation of aniline (PMID 15627487)
